CNTNAP2 (contactin associated protein-like 2)
Signalling relations curated in SPIKE. Organism: Homo sapiens.

- Interacts with: EPB41L3 (IP) [PMID 16713569]; CASK (IP) [PMID 12093160]; ZMIZ1 (Y2H) [PMID 12421765, 17145710]; MACF1 (Y2H) [PMID 17145710]; CTR9 (Y2H) [PMID 12421765]